# C1y-C4a:O2x-*:C1y+O1a-C1c+O4a; C6a-C7x:O6a+*-*+O7x:C1y+O6a-C1y+O6a; O1a-O7x:*-C7x:C1y-C1y; O2x-O1a:C1y-*:C1y-C1y
KEGG reaction class RC00531 (atom-type changes at the reaction centre, the different atoms and the matched atoms)

Substrate-product pairs:
- D-Glucuronate / D-Glucuronolactone
- D-Galacturonate / D-Galacturonolactone

Reactions:
- D-Glucuronolactone + H2O <=> D-Glucuronate (R01483)
- D-Galacturonate <=> D-Galacturonolactone + H2O (R01984)

Pathways:
- Ascorbate and aldarate metabolism (rn00053)
- Metabolic pathways (rn01100)
